Reaction: NAD+ + L-Threonine <-> NADH + H+ + L-2-Amino-3-oxobutanoate (SABIO-RK)

Capra hircus: L-threonine 3-dehydrogenase (EC 1.1.1.103). Source: L-Threonine dehydrogenase from goat liver. Feedback inhibition by methylglyoxal (PMID 3888978).
  NAD+ + L-Threonine => H+ + NADH + L-2-Amino-3-oxobutanoate; tissue liver; inhibited by Methylglyoxal; rate law Allosteric inhibition; pH 8.2, 37 °C; concentration(Methylglyoxal) 0 to 0.002 M, concentration(L-Threonine) 0 to 0.025 M, Km(L-Threonine) 0.0055 M, Vmax 0.0001408 katal g^-1, concentration(NAD+) 0 to 0.0025 M, Km(NAD+) 0.001 M
  L-Threonine + NAD+ => NADH + H+ + L-2-Amino-3-oxobutanoate; tissue liver; rate law Michaelis-Menten; pH 8.2, 37 °C; concentration(L-Threonine) 0.025 M, Km(NAD+) 0.001 M, Vmax 0.0001408 katal g^-1, concentration(NAD+) 0 to 0.0025 M
  L-Threonine + NAD+ => NADH + H+ + L-2-Amino-3-oxobutanoate; tissue liver; rate law Michaelis-Menten; pH 8.2, 37 °C; concentration(L-Threonine) 0 to 0.025 M, Vmax 0.0001408 katal g^-1, Km(L-Threonine) 0.0055 M, concentration(NAD+) 0.0025 M
Escherichia coli: L-threonine 3-dehydrogenase (EC 1.1.1.103).
  L-Threonine + NAD+ => H+ + NADH + L-2-Amino-3-oxobutanoate; pH 8.4, 37 °C; Vmax 0.00095 mol s^-1 g^-1, kcat 135 s^-1, Km(NAD+) 0.00019 M, concentration(NAD+) 0.0002 to 0.0008 M, Km(L-Threonine) 0.00143 M, concentration(L-Threonine) 0 to 0.125 M
  L-Threonine + NAD+ => L-2-Amino-3-oxobutanoate + H+ + NADH; rate law Michaelis-Menten; pH 8.4, 37 °C; Vmax 0.0004717 katal g^-1, Km(L-Threonine) 0.0011 M, concentration(L-Threonine) 0 to 0.125 M, concentration(NAD+) 0.005 M
  L-Threonine + NAD+ => L-2-Amino-3-oxobutanoate + NADH + H+; rate law Michaelis-Menten; pH 8.4, 37 °C; concentration(NAD+) 0.005 M, Km(L-Threonine) 0.0082 M, Vmax 0.00405 katal g^-1, concentration(L-Threonine) 0.125 M, concentration(Cd2+) 7e-05 M
  L-Threonine + NAD+ => L-2-Amino-3-oxobutanoate + NADH + H+; rate law Michaelis-Menten; pH 8.4, 37 °C; concentration(L-Threonine) 0.125 M, concentration(NAD+) 0.005 M, concentration(Mn2+) 0.00025 M, Km(L-Threonine) 0.211 M, Vmax 0.01142 katal g^-1
  L-Threonine + NAD+ => H+ + L-2-Amino-3-oxobutanoate + NADH; rate law Michaelis-Menten; pH 8.4, 37 °C; concentration(NAD+) 0.005 M, Km(NAD+) 0.00018 M, Vmax 0.00405 katal g^-1, concentration(Cd2+) 7e-05 M, concentration(L-Threonine) 0.125 M
  L-Threonine + NAD+ => H+ + NADH + L-2-Amino-3-oxobutanoate; rate law Michaelis-Menten; pH 8.4, 37 °C; concentration(NAD+) 0.125 M, Km(NAD+) 0.0006 M, concentration(L-Threonine) 0.005 M, Vmax 0.01142 katal g^-1, concentration(Mn2+) 0.00025 M
Escherichia coli: L-threonine 3-dehydrogenase (EC 1.1.1.103), tdh (P07913). Source: Cd2+ activation of L-threonine dehydrogenase from Escherichia coli K-12 (PMID 3056527).
  NAD+ + L-Threonine => H+ + L-2-Amino-3-oxobutanoate + NADH; rate law Michaelis-Menten; pH 8.4, 37 °C; concentration(NAD+) 0 to 0.005 M, Km(NAD+) 0.00011 M, Vmax 0.0004717 katal g^-1, concentration(L-Threonine) 0.125 M
Flavobacterium frigidimaris: L-threonine 3-dehydrogenase (EC 1.1.1.103), ltd (Q8KZM4). Source: Novel psychrophilic and thermolabile L-threonine dehydrogenase from psychrophilic Cytophaga sp. strain KUC-1 (PMID 12867457).
  NAD+ + L-Threonine => L-2-Amino-3-oxobutanoate + H+ + NADH; rate law Sequential ordered Bi Bi; pH 9, 10 °C; Km(L-Threonine) 0.00381 ± 0.00039 M, concentration(L-Threonine) 0.002 to 0.02 M, concentration(NAD+) 5e-05 to 0.001 M, Vmax/Km(L-Threonine) 0.4 katal M^-1 g^-1, concentration(unknown compound) 1 mg/ml, Vmax 0.001523 ± 5e-05 katal g^-1
  L-Threonine + NAD+ => L-2-Amino-3-oxobutanoate + NADH + H+; rate law Sequential ordered Bi Bi; pH 9, 20 °C; Vmax/Km(L-Threonine) 0.7283 katal M^-1 g^-1, concentration(NAD+) 5e-05 to 0.001 M, concentration(unknown compound) 1 mg/ml, Km(L-Threonine) 0.00356 ± 0.00034 M, Vmax 0.0026 ± 3.667e-05 katal g^-1, concentration(L-Threonine) 0.002 to 0.02 M
  L-Threonine + NAD+ => H+ + L-2-Amino-3-oxobutanoate + NADH; rate law Sequential ordered Bi Bi; pH 9, 30 °C; Vmax/Km(L-Threonine) 0.795 katal M^-1 g^-1, Km(L-Threonine) 0.00596 ± 0.00022 M, Vmax 0.004733 ± 6e-05 katal g^-1, concentration(unknown compound) 1 mg/ml, concentration(L-Threonine) 0.002 to 0.02 M, concentration(NAD+) 5e-05 to 0.001 M
  L-Threonine + NAD+ => L-2-Amino-3-oxobutanoate + H+ + NADH; rate law Sequential ordered Bi Bi; pH 9, 40 °C; concentration(unknown compound) 1 mg/ml, Km(L-Threonine) 0.0112 ± 0.0011 M, Vmax/Km(L-Threonine) 1.075 katal M^-1 g^-1, concentration(L-Threonine) 0.002 to 0.02 M, concentration(NAD+) 5e-05 to 0.001 M, Vmax 0.01203 ± 0.001083 katal g^-1
  NAD+ + L-Threonine => NADH + L-2-Amino-3-oxobutanoate + H+; rate law Sequential ordered Bi Bi; pH 9, 50 °C; concentration(NAD+) 5e-05 to 0.001 M, Km(L-Threonine) 0.0195 ± 0.0032 M, Vmax 0.01018 ± 0.001367 katal g^-1, Vmax/Km(L-Threonine) 0.5217 katal M^-1 g^-1, concentration(L-Threonine) 0.002 to 0.02 M, concentration(unknown compound) 1 mg/ml
  L-Threonine + NAD+ => NADH + H+ + L-2-Amino-3-oxobutanoate; inhibited by ADPribose; rate law Competitive inhibition; pH 9, 30 °C; concentration(NAD+) 0.001 M, concentration(L-Threonine) 0.025 M, Ki(ADPribose) 0.00037 M
  NAD+ + L-Threonine => H+ + L-2-Amino-3-oxobutanoate + NADH; inhibited by ADPribose; rate law Noncompetitive inhibition; pH 9, 30 °C; concentration(L-Threonine) 0.025 M, Ki(ADPribose) 0.00142 M, concentration(NAD+) 0.001 M
  L-Threonine + NAD+ => H+ + NADH + L-2-Amino-3-oxobutanoate; inhibited by Pyruvate; rate law Competitive inhibition; pH 9, 30 °C; concentration(NAD+) 0.001 M, concentration(L-Threonine) 0.025 M, Ki(Pyruvate) 0.0232 M
  NAD+ + L-Threonine => NADH + L-2-Amino-3-oxobutanoate + H+; inhibited by Pyruvate; rate law Uncompetitive inhibition; pH 9, 30 °C; Ki(Pyruvate) 0.0507 M, concentration(NAD+) 5e-05 to 0.001 M
Gallus gallus: L-threonine 3-dehydrogenase (EC 1.1.1.103). Source: Characterization of hepatic L-threonine dehydrogenase of chicken (PMID 11470445).
  L-Threonine + NAD+ => H+ + NADH + L-2-Amino-3-oxobutanoate; tissue liver; rate law Sequential Bi Bi; pH 8.4, 37 °C; Vmax 1.388e-10 mol/s, Km(NAD+) 0.00019 M, concentration(NAD+) 0.0005 to 0.01 M, Kd(NAD+) 0.01102 M, Km(L-Threonine) 0.00538 M, concentration(L-Threonine) 0.005 to 0.1 M
Pyrococcus horikoshii: L-threonine 3-dehydrogenase (EC 1.1.1.103), tdh (O58389). Source: Kinetic study of thermostable L-threonine dehydrogenase from an archaeon Pyrococcus horikoshii (PMID 16233775).
  L-Threonine + NAD+ => L-2-Amino-3-oxobutanoate + NADH + H+; rate law Sequential ordered Bi Bi; recombinant; pH 7.5, 65 °C; concentration(L-Threonine) 4e-05 to 0.00033 M, concentration(NAD+) 5e-05 to 0.0003 M, Km(L-Threonine) 1.3e-05 ± 4e-06 M, kcat/Km(NAD+) 5.483e+07 ± 3.3e+07 M^-1 s^-1, Km(NAD+) 1.01e-05 ± 6e-06 M, kcat 551.7 ± 39.5 s^-1, Vmax 0.02917 ± 0.002083 katal g^-1, unknown 1.78e-05 ± 3e-07 M